Pathway figure: Workflow for drug and vaccine repurposing
Paper: A Systems Biology Workflow for Drug and Vaccine Repurposing: Identifying Small-Molecule BCG Mimics to Reduce or Prevent COVID-19 Mortality. Rima Hajjo, et al. Pharm Res. 2020;37(11):212. PMC7537965, Fig. 1
Candidate Homo sapiens genes, from OCR of the figure and alias matching: MMP1, IL6, CCL3L1, HEY, SMAD7, TBX2, EIF4EBP1, PRPF6, ANKRD65, SF1, BIRC2, PTMS, HDAC10, PHF20, IL1A, CCL20, GLRX, CSF2, IFNG, CCL3, IL24, PRMT6, TNF, F3, FPR3, FCN1, TGFBI, AIF1, RAB31, AGT, KSR2, SHMT2, LYN, ADRB2, TIMP2, RNASE6, GPR162, VMO1, LYZ, CCL24, CD4, IL4

Caption: Workflow for drug and vaccine repurposing. ① A gene signature is identified/derived and a consensus gene signature is prioritized, all genes are nomenclated according to HUGO Gene Nomenclature Committee (HGNC). ② The consensus gene signature is used to query the CMap to identify positive connections capable of producing gene signatures similar to BCG-CGS. ③ Prioritize genes and compounds that induce transcriptional changes similar to those induced by BCG: A) key hubs predicted by causal reasoning; B) Positive genes and compound connections from the connectivity map. ④ Prioritize top enriched pathway map explaining the biological effects of BCG (gene annotations on the pathway map are assigned by Clarivate Analytics, IFN-gamma is an alias for INFG, GM-CSF is an alias for CSF2, MIP-1-alpha is an alias for CCL3).
